EC 2.7.8.46: teichoic acid ribitol-phosphate primase

Reaction catalysed:
- 4-O-[(2R)-glycerylphospho]-N-acetyl-beta-D-mannosaminyl-(1->4)-N-acetyl-alpha-D-glucosaminyl di-trans,octa-cis-undecaprenyl diphosphate + CDP-L-ribitol = 4-O-[1-D-ribitylphospho-(2R)-1-glycerylphospho]-N-acetyl-beta-D-mannosaminyl-(1->4)-N-acetyl-alpha-D-glucosaminyl di-trans,octa-cis-undecaprenyl diphosphate + CMP + H(+)
Other names: Tar primase
Comments:
- Involved in the biosynthesis of teichoic acid linkage units in the cell wall of Bacillus subtilis W23.
- This enzyme adds the first ribitol unit to the disaccharide linker of the teichoic acid.
Class: Transferases (EC 2.-.-.-) > Transferring phosphorus-containing groups (EC 2.7.-.-) > Transferases for other substituted phosphate groups (EC 2.7.8.-)
Rhea reactions: 4-O-[(2R)-glycerylphospho]-N-acetyl-beta-D-mannosaminyl-(1->4)-N-acetyl-alpha-D-glucosaminyl di-trans,octa-cis-undecaprenyl diphosphate + CDP-L-ribitol = 4-O-[1-D-ribitylphospho-(2R)-1-glycerylphospho]-N-acetyl-beta-D-mannosaminyl-(1->4)-N-acetyl-alpha-D-glucosaminyl di-trans,octa-cis-undecaprenyl diphosphate + CMP + H(+) (RHEA:50912)
Pathways recorded on its proteins:
- Cell wall biogenesis; poly(ribitol phosphate) teichoic acid biosynthesis (1)

Swiss-Prot proteins (1 in 1 organisms):
- Bacillus spizizenii (strain ATCC 23059 / NRRL B-14472 / W23) (Bacillus subtilis subsp. spizizenii): tarK (Q8RKJ1)
